# L10_leader regulon

Organism: Lactobacillus reuteri JCM 1112
Source: RegPrecise 3
Regulator type: RNA regulatory element
Size: 2 genes in 1 operons
Method: comparative genomics reconstruction; positions are relative to the first gene's start codon

Regulated operons:
- rplJ-rplL. Element: GATTAAATATGACTC... at -150 (score 75.6). Genes: rplJ (LAR_0302): 50S ribosomal protein L10; rplL (LAR_0303): LSU ribosomal protein L7/L12 (P1/P2).

Biological process: Ribosome biogenesis
Regulator family: RF00557
Regulog: L10_leader - Lactobacillaceae
